# Choline salicylate Drug Metabolism (SMP0130600, PW132268)

Organism: Homo sapiens
Category: Metabolite Pathway / Metabolic

## Summary
Choline salicylate is a drug that is not metabolized by the human body as determined by current research and biotransformer analysis. Choline salicylate passes through the liver and is then excreted from the body mainly through the kidney.

## Proteins
Solute carrier organic anion transporter family member 1B1 (SLCO1B1, Q9Y6L6)

## Compounds and other labels in the diagram
Choline; Liver

## References
PMID 29126136, PMID 10358072, PMID 10601278, PMID 10644574